Organism: Caulobacter vibrioides (strain NA1000 / CB15N) (Caulobacter crescentus)

Sub-pathway: UMP from uracil
Step 1 of 1: Uracil phosphoribosyltransferase, gene upp (CCNA_02351), UniProt B8GYP3, EC 2.4.2.9
  UMP + diphosphate = 5-phospho-alpha-D-ribose 1-diphosphate + uracil [RHEA:13017]
  Cofactors: Mg(2+)
  Regulation: Allosterically activated by GTP.
  Evidence for the pathway: by sequence model

Pathway: UMP biosynthesis via salvage pathway (pyrimidine metabolism) in Caulobacter vibrioides (strain NA1000 / CB15N) (Caulobacter crescentus).
